# diacylglycerol O-acyltransferase 2
KEGG ortholog K11160
Symbol: DGAT2
EC: 2.3.1.20, 2.3.1.75

## Reactions catalysed
* Triacylglycerol + CoA <=> 1,2-Diacyl-sn-glycerol + Acyl-CoA (R02251)

## Pathways
* Glycerolipid metabolism (map00561)
* Metabolic pathways (map01100)
* Biosynthesis of secondary metabolites (map01110)
* Fat digestion and absorption (map04975)

## Modules
* Triacylglycerol biosynthesis (M00089)

## Functional classification
* Enzymes > 2. Transferases > 2.3  Acyltransferases > 2.3.1  Transferring groups other than aminoacyl groups > 2.3.1.20  diacylglycerol O-acyltransferase
* Enzymes > 2. Transferases > 2.3  Acyltransferases > 2.3.1  Transferring groups other than aminoacyl groups > 2.3.1.75  long-chain-alcohol O-fatty-acyltransferase

## Genes in model organisms
* Homo sapiens (human): DGAT2
* Mus musculus (house mouse): Dgat2
* Rattus norvegicus (rat): Dgat2
* Danio rerio (zebrafish): mogat3b, dgat2

## Cross-references
* GO: 0004144

## References
* Shi Y and Cheng D. Beyond triglyceride synthesis: the dynamic functional roles of MGAT and DGAT enzymes in energy metabolism. Am J Physiol Endocrinol Metab 297:E10-8 (2009) doi:10.1152/ajpendo.90949.2008
* Cases S et al. Cloning of DGAT2, a second mammalian diacylglycerol acyltransferase, and related family members. J Biol Chem 276:38870-6 (2001) doi:10.1074/jbc.M106219200
